# Epoxypheophorbide a + H2O <=> Red chlorophyll catabolite
KEGG reaction R11228

Equation:
Epoxypheophorbide a + H2O <=> Red chlorophyll catabolite

Compounds:
  H2O (C00001, H2O)
  Red chlorophyll catabolite (C18022, C35H38N4O7)
  Epoxypheophorbide a (C21192, C35H36N4O6)

Substrate-product pairs:
  Red chlorophyll catabolite / Epoxypheophorbide a (RC03396)

Enzymes:
  pheophorbide a oxygenase (EC 1.14.15.17)

Comment:
  spontaneous
  the second step of two-step reaction (see R08921, R11227+R11228)

Cross-references:
  RHEA: 48167
